Carbon fixation pathways in prokaryotes in an organism that the file does not name
Subsystem of OptFlux repository model iCyp752, a genome-scale metabolic model of an organism that the file does not name. It holds 1 reaction and 2 genes.
The model file names no subsystems; reactions are grouped by the subsystem or pathway that their identifiers have in BiGG, VMH, KEGG or MetaCyc, so a group may be only a fragment of its pathway.

1. Succinate:(acceptor) oxidoreductase, EC 1.3.99.1
   FAD + Succinate => FADH2 + Fumarate  (cytosol)
   Genes: PCC8801_0395 and PCC8801_1856